Candidate Homo sapiens genes, from OCR of the figure and alias matching: PDK1, RBP4, MTOR, BAD, BAX

Caption: Insulin signaling transduction. The effects of insulin on glucose uptake and apoptosis/survival presented here are discussed in detail in the text. MTP mitochondrial transition pore. FKHR forkhead transcription factors.
Paper: Metformin Alters The Insulin Signaling Pathway In Ischemic Cardiac Tissue In A Swine Model Of Metabolic Syndrome. Nassrene Y. Elmadhun, et al. J Thorac Cardiovasc Surg. ;145(1):258-266. PMC3525723, F4
Pathway figure: Insulin signaling transduction
